Organism: Escherichia coli O157:H7 (strain EC4115 / EHEC)

Sub-pathway: L-asparagine from L-aspartate (ammonia route)
Step 1 of 1: Aspartate--ammonia ligase, gene asnA (ECH74115_5180), UniProt B5YY02, EC 6.3.1.1
  L-aspartate + NH4(+) + ATP = L-asparagine + AMP + diphosphate + H(+) [RHEA:11372]
  Location: Cytoplasm
  Evidence for the pathway: by sequence model

Pathway: L-asparagine biosynthesis (amino-acid biosynthesis) in Escherichia coli O157:H7 (strain EC4115 / EHEC).
